Regulon: LexA regulon
Organism: Rhodococcus opacus B4
Source: RegPrecise 3
Regulator type: Transcription factor
Regulation mode: repressor
Size: 11 genes in 7 operons
Method: comparative genomics reconstruction; positions are relative to the first gene's start codon
Biological process: SOS response
Effector: DNA damage
Regulator family: LexA
Regulator locus tag: ROP_31520, ROP_67740
Regulog: LexA - Nocardiaceae

Regulated operons:
Operon alkB
  Site: GGGAACATACGTTCGA at -37 (score 5.1)
  alkB (ROP_49990): DNA repair system specific for alkylated DNA
Operon ruvC-ruvA-ruvB
  Site: TCGAACAGCTGTTCGG at -36 (score 5.6)
  ruvC (ROP_68710): Crossover junction endodeoxyribonuclease RuvC (EC 3.1.22.4)
  ruvA (ROP_68720): Holliday junction DNA helicase RuvA
  ruvB (ROP_68730): Holliday junction DNA helicase RuvB
Operon lexA
  Sites: TCGATCACCCGTTCGA at -192 (score 5.2); AAGAACACATGTTCGA at -176 (score 5.1); TCGAACAGATGTTTGA at -113 (score 5.6)
  lexA (ROP_67740): SOS-response repressor and protease LexA (EC 3.4.21.88)
Operon recA-recX
  Site: TCGAACACACGTTCCC at -110 (score 5)
  recA (ROP_67510): Recombinase A
  recX (ROP_67520): Regulatory protein RecX
Operon dinB
  Site: GCGAACATATGTTCGT at -14 (score 5.3)
  dinB (ROP_10970): DNA polymerase IV (EC 2.7.7.7)
Operon nfa9050-COG0389
  Site: TCGAAAATACGTTCGA at -100 (score 5.1)
  nfa9050 (ROP_62720): Recombinase-like hypothetical protein
  COG0389 (ROP_62730): DNA polymerase-like protein PA0670
Operon dnaE2
  Site: TCGAACGCCAGTTCGA at -90 (score 5.3)
  dnaE2 (ROP_62860): DNA polymerase III alpha subunit (EC 2.7.7.7)
